Causal activity model. Organism: Danio rerio.

1. activity of myo7aa [mutant phenotype: PMID 39081296]
   is causally upstream of or within regulation of Rho protein signal transduction [mutant phenotype: PMID 39081296]
2. activity of myo7aa [mutant phenotype: PMID 39081296]
   is causally upstream of or within auditory behavior [mutant phenotype: PMID 39081296]

Gene products: myo7aa

Model: Regulation of Rho protein signal transduction enabled by myo7aa Drer